# N-Desmethyltamoxifen + NADPH + H+ + Oxygen <=> alpha-Hydroxy-N-desmethyltamoxifen + H2O + NADP+
KEGG reaction R08274

Equation:
N-Desmethyltamoxifen + NADPH + H+ + Oxygen <=> alpha-Hydroxy-N-desmethyltamoxifen + H2O + NADP+

Compounds:
H2O (C00001, H2O)
NADPH (C00005, C21H30N7O17P3)
NADP+ (C00006, C21H29N7O17P3)
Oxygen (C00007, O2)
H+ (C00080, H)
N-Desmethyltamoxifen (C16546, C25H27NO)
alpha-Hydroxy-N-desmethyltamoxifen (C16549, C25H27NO2)

Substrate-product pairs:
NADPH / NADP+ (RC00001)
N-Desmethyltamoxifen / alpha-Hydroxy-N-desmethyltamoxifen (RC02232)

Pathways:
Drug metabolism - cytochrome P450 (map00982)

Enzymes:
(EC 1.14.14.-)

Orthologs:
cytochrome P450 family 3 subfamily A4 (CYP3A4, K17689): human CYP3A4

Comment:
CYP3A4
